6-diazo-5-oxo-L-norleucyl-6-diazo-5-oxo-L-norleucine (cpd47687) in ModelSEED biochemistry

formula C12H18N6O5, charge 2, mass 324.296; SMILES N=[N+]=CC(=O)CC[C@H](NC(=O)[C@@H]([NH3+])CCC(=O)C=[N+]=N)C(=O)[O-]; InChIKey QHDQBUXYSUSMDW-UWVGGRQHSA-P

Synonyms: DON-DON dipeptide

MetaCyc CPD-24749

Formed in:
- 6-diazo-5-oxo-L-norleucine + a 6-diazo-5-oxo-L-norleucyl-[6-diazo-5-oxo-L-norleucine-carrier protein] <=> H+ + 6-diazo-5-oxo-L-norleucyl-6-diazo-5-oxo-L-norleucine + a holo-[6-diazo-5-oxo-L-norleucine-carrier protein] (rxn57944)
Consumed in:
- ATP + L-Alanine + 6-diazo-5-oxo-L-norleucyl-6-diazo-5-oxo-L-norleucine <=> PPi + AMP + H+ + alazopeptin (rxn60195)